Pathway figure: Fasting inhibits colorectal cancer growth by reducing M2 polarization of tumor-associated macrophages
Paper: Fasting inhibits colorectal cancer growth by reducing M2 polarization of tumor-associated macrophages. Pengfei Sun, et al. Oncotarget. 2017 Sep 26;8(43):74649-74660. PMC5650369, F8
Possible Homo sapiens genes, matched automatically to the figure's text: STAT3, JAK1, ATG5

Caption: Fasting induces expression of autophagy-related Atg5 and LC3II/I of colon cancer, then downregulates the level of adenosine by suppressing CD73, which modulates M2 polarization of TAMs through inactivating JAK1/STAT3, and eventually inhibits tumor growth.
